Inositol Pyrophosphates Regulate Cell Growth and the Environmental Stress Response by Activating the HDAC Rpd3L
Inositol Pyrophosphates Regulate Cell Growth and the Environmental Stress Response by Activating the HDAC Rpd3L. Jeremy Worley, et al. Cell Rep. ;3(5):1476-1482. PMC3672359, F1

See text for details.

Candidate Homo sapiens genes, from OCR of the figure and alias matching: LMAN2L, ISYNA1, IPPK, PLCG1
